MNXR192490: reaction in the MetaNetX namespace

Reaction: paerucumarin (MNXM1108583) = (2E)-3-(3,4-dioxocyclohexa-1,5-dien-1-yl)-2-isocyanoprop-2-enoate (MNXM1112435) + H(+) (MNXM1)
Mass and charge balanced.
Compounds:
- paerucumarin (MNXM1108583; chebi:140649), C10H5NO4, charge 0, SMILES [C-]#[N+]C1=CC2=C(C=C(O)C(O)=C2)OC1=O
- (2E)-3-(3,4-dioxocyclohexa-1,5-dien-1-yl)-2-isocyanoprop-2-enoate (MNXM1112435; metacycM:CPD-20773), C10H4NO4, charge -1, SMILES [C-]#[N+]/C(=C/C1=CC(=O)C(=O)C=C1)C(=O)[O-]
- H(+) (MNXM1; mnx:PROTON), H, charge 1, SMILES [H+]

The same reaction in each source database:
- MetaCyc RXN-19270: (2E)-3-(3,4-dioxocyclohexa-1,5-dien-1-yl)-2-isocyanoprop-2-enoate + H+ => paerucumarin
